TRGV9: innate immunity interactions
Curated in InnateDB. Organism: Homo sapiens.

BTN3A1 interacts with TRGV9 (physical association). surface plasmon resonance array, PMID 23872678